MYO1E (myosin IE)
Signalling relations curated in SPIKE. Organism: Homo sapiens.

- Member of: Myo (family)
- Interacts with: GAPDH (IP) [PMID 16713569]; STAM2 (IP) [PMID 16713569]; HCLS1 (IP) [PMID 16713569]